E3 ubiquitin ligase: KITLG (KIT ligand)
Species: Homo sapiens
Database: UbiBrowser, known E3 ligase substrates
Description: E3 family: Other

Substrates (1):
- FBXO28 (F-box protein 28): Here we report that FBXO28, a poorly characterized F-box protein, is a novel substrate of SCF E3 ligase.; PMID 31678254
